CCT5 (Homo sapiens): relations recorded in Comparative Toxicogenomics Database
This database curates links between chemicals and genes. Its gene-to-gene pairs are inferred by rule, often only because both genes are linked to the same chemical, so the cited papers may not show a direct effect.

CCT5 has its state changed by AQP7 [PMID 11972053, 32406909]; AQP9 [PMID 11972053, 19341753, 32406909]; AS3MT [PMID 28537708, 32406909]; CTSL [PMID 23968587, 32406909]; FLOT1 [PMID 22669515, 25895662]; FLOT2 [PMID 22669515, 25895662]; GSTO1 [PMID 16930657, 32406909]; OGA; PNP [PMID 12928150, 19248796, 32406909]; SLCO1B1 [PMID 16479312, 32406909].
CCT5 is affected by 1-chloro-2,4-dinitrobenzene; 2,3,7,8-tetrachlorodibenzodioxine [PMID 19684285, 34747641]; 4,4'-sulfonyldiphenol [PMID 34186270]; Acetylglucosamine [PMID 18047607]; Bisphenol B [PMID 34186270]; FR900359 [PMID 37730182]; Resveratrol [PMID 23557933]; acrylamide [PMID 28959563, 32763439]; aflatoxin B1 [PMID 27153756]; all-trans-retinoic acid [PMID 33167477]; arsenite(3-) [PMID 32406909]; atrazine [PMID 22378314]; bathocuproine disulfonic acid [PMID 15477007]; beauvericin [PMID 32407736]; bisphenol A [PMID 29275510, 34186270]; bisphenol F [PMID 34186270]; cadmium dichloride [PMID 24419708]; caffeine [PMID 35688186]; cobalt dichloride [PMID 19320972]; copper(II) oxide [PMID 25470785]; cycloheximide [PMID 19684285]; cyclosporin A [PMID 20106945]; dicrotophos [PMID 28302478]; doxorubicin [PMID 29803840]; enniatin [PMID 32407736].
CCT5 is affected by enzyme inhibitor [PMID 23301498]; folic acid [PMID 21867686]; hydrogen peroxide [PMID 20044591]; ionomycin [PMID 15477007, 25613284]; ivermectin [PMID 32959892]; lead(II) chloride [PMID 24419708]; menadione [PMID 20044591]; methyl methanesulfonate [PMID 23649840]; nickel atom [PMID 23195993]; phorbol 13-acetate 12-myristate [PMID 15477007, 25613284]; pyrrolidine dithiocarbamate [PMID 15477007]; quercetin [PMID 19207037]; ribonucleotide; rotenone [PMID 33512557]; silicon dioxide [PMID 25895662, 27917503]; sodium arsenite [PMID 30528433]; temozolomide [PMID 31758290]; ursodeoxycholic acid [PMID 18422935]; valproic acid [PMID 19101580, 23179753, 25979313].
CCT5 is in a complex with G3BP1.